2-Hydroxyglutric Aciduria (D and L Form)
Source: PathBank, through Pathway Commons. Organism: Homo sapiens.
Genes (23): ABAT, ALDH4A1, ALDH5A1, CAD, CPS1, EARS2, GAD1, GCLC, GCLM, GFPT1, GLS2, GLUD1, GMPS, GNPNAT1, GOT2, GPT, GPT2, GSR, GSS, NADSYN1, NAGK, PPAT, QARS1
Small molecules (41): 1-pyrroline-5-carboxylic acid; 2-oxoglutaric acid; 5'-xanthylic acid; 5-O-phosphono-alpha-D-ribofuranosyl diphosphate; 5-phospho-beta-D-ribosylamine; ADP; ADP-D-ribose; ATP; Coenzyme A; L-alanine; L-aspartic acid; L-cysteine; L-gamma-glutamyl-L-cysteine; L-glutamic acid; L-glutamine; N-acetyl-D-glucosamine 6-phosphate; NAD(+); NADH; acetyl-CoA; adenosine 5'-monophosphate; alpha-D-glucosamine 6-phosphate; ammonia; carbamoyl phosphate; carbon dioxide; carbonic acid; chitin; deamido-NAD(+); diphosphate(4-); gamma-aminobutyric acid; glutathione; glutathione disulfide; glycine; guanosine 5'-monophosphate; keto-D-fructose 6-phosphate; oxaloacetic acid; phosphate(3-); phosphoric acid; pyruvic acid; succinic acid; succinic semialdehyde; water
Pathway Commons derived these pairs by rule from the database's reactions. Any PMIDs belong to those reactions, and may not test the pair.

Relations between its molecules:
ABAT catalyses a step that precedes the step catalysed by ALDH4A1 [PMID 454616, 2088925, 7721088, 10407778, 15304357, 15663181]; EARS2 [PMID 2925663, 7721088, 7851425, 8155713, 8269919, 8786138 and 4 more]; GAD1 [PMID 7851425, 10673368, 11238307]; GCLC, GCLM [PMID 7851425, 9675072, 11238307, 16608839]; GLUD1, PPAT; GOT2 [PMID 754189, 1973834, 3346220, 4052435, 6930651, 7721088 and 9 more]; GPT2 [PMID 7851425, 11238307, 11863375]; GPT [PMID 1931970, 7851425, 11238307].
ALDH4A1 catalyses a step that precedes the step catalysed by ABAT [PMID 454616, 2088925, 3944130, 7721088, 8621661, 9700195 and 4 more]; CPS1, GLS2, GLUD1; GOT2 [PMID 454616, 500817, 754189, 1973834, 2088925, 3346220 and 15 more]; GPT2 [PMID 3944130, 8621661, 11863375, 22516612]; GPT [PMID 1931970, 3944130, 8621661, 22516612].
CAD catalyses a step that precedes the step catalysed by ABAT [PMID 19472]; GAD1 [PMID 19472, 1924293, 2565865, 4684686, 8088791, 8619816 and 4 more]; GCLC, GCLM [PMID 19472, 4684686, 7826375, 8619816, 9675072, 10515893 and 3 more]; GOT2, PPAT; GPT2 [PMID 19472, 6469715, 10347152, 11863375]; GPT [PMID 19472, 1931970, 4684686, 6469715, 8619816, 9119391 and 2 more].
GAD1 catalyses a step that precedes the step catalysed by ABAT [PMID 7851425, 10673368].
Each of GCLC, GCLM catalyses a step that precedes the step catalysed by GSS [PMID 447639, 7646467, 7826375, 8896573, 9675072, 10369661 and 1 more]; NAGK.
GFPT1 catalyses a step that precedes the step catalysed by ABAT [PMID 11842094]; GAD1 [PMID 1460020, 1924293, 8088791, 10198162, 10673368, 11842094 and 4 more]; GCLC, GCLM [PMID 1460020, 7826375, 9675072, 10198162, 10515893, 10733484 and 4 more]; GNPNAT1 [PMID 1460020, 10198162, 11842094, 18675810, 21310273]; GOT2, PPAT; GPT2 [PMID 1460020, 10198162, 11842094, 11863375]; GPT [PMID 1460020, 1931970, 9119391, 10198162, 11842094, 11863375 and 1 more].
GLS2 catalyses a step that precedes the step catalysed by ABAT [PMID 17267261]; ALDH4A1; CPS1 [PMID 3214421, 6249820, 10620514, 11015561]; GLUD1 [PMID 429360, 3214421, 10620514, 11015561, 11903050, 12054821]; GOT2 [PMID 3214421, 4052435, 10620514, 11015561, 26902786, 31422819]; GPT2 [PMID 11863375, 17267261]; GPT [PMID 1931970, 17267261].
GLUD1 catalyses a step that precedes the step catalysed by ABAT, ALDH4A1, CPS1, GPT, GPT2; GOT2 [PMID 429360, 4052435, 11903050, 12054821, 26902786, 31422819].
GMPS catalyses a step that precedes the step catalysed by ABAT [PMID 8089153]; GAD1 [PMID 1924293, 7706277, 8088791, 8089153, 10673368, 14691540 and 3 more]; GCLC, GCLM [PMID 7706277, 7826375, 8089153, 9675072, 10515893, 10733484 and 3 more]; GOT2, PPAT; GPT2 [PMID 8089153, 11863375]; GPT [PMID 1931970, 7706277, 8089153, 9119391, 11863375, 23816837].
GNPNAT1 catalyses a step that precedes the step catalysed by NAGK.
GOT2 catalyses a step that precedes the step catalysed by ABAT [PMID 754189, 1973834, 3346220, 4052435, 6930651, 7721088 and 9 more]; ALDH4A1 [PMID 454616, 754189, 1973834, 2088925, 3346220, 6930651 and 3 more]; CAD, PPAT; EARS2 [PMID 754189, 9537447, 15779907, 17442055, 20191298, 21527544 and 1 more]; GAD1 [PMID 10673368, 17442055, 21998747]; GCLC, GCLM [PMID 9675072, 16608839, 17442055, 21998747]; GLUD1 [PMID 429360, 4052435, 11903050, 12054821, 26902786, 31422819]; GPT2 [PMID 4052435, 11863375, 17442055, 19360321, 21998747, 26902786 and 1 more]; GPT [PMID 1931970, 17442055, 21998747].
GPT catalyses a step that precedes the step catalysed by ABAT [PMID 1931970, 7851425, 11238307]; ALDH4A1, GLUD1, PPAT; EARS2 [PMID 1931970]; GAD1 [PMID 1924293, 1931970, 8088791, 10673368, 11863375]; GCLC, GCLM [PMID 1931970, 9675072, 11863375, 16608839]; GOT2 [PMID 1931970, 17442055, 21998747].
GPT2 catalyses a step that precedes the step catalysed by ABAT [PMID 7851425, 11238307, 11863375]; ALDH4A1, GLUD1, PPAT; EARS2 [PMID 11863375, 15779907, 19360321]; GAD1 [PMID 1924293, 8088791, 10673368, 11863375]; GCLC, GCLM [PMID 9675072, 11863375, 16608839]; GOT2 [PMID 4052435, 11863375, 17442055, 19360321, 21998747, 26902786 and 1 more].
NADSYN1 catalyses a step that precedes the step catalysed by ABAT [PMID 12547821]; GAD1 [PMID 1924293, 8088791, 10673368, 12547821, 14691540, 16759710 and 1 more]; GCLC, GCLM [PMID 7826375, 9675072, 10515893, 10733484, 12547821, 12663448 and 1 more]; GOT2, PPAT; GPT2 [PMID 11863375, 12547821]; GPT [PMID 1931970, 9119391, 11863375, 12547821].
PPAT catalyses a step that precedes the step catalysed by ABAT [PMID 8106516]; CAD, GFPT1, GMPS, GOT2, NADSYN1; GAD1 [PMID 762062, 1924293, 4348202, 4726295, 8088791, 8106516 and 7 more]; GCLC, GCLM [PMID 762062, 4348202, 4726295, 7826375, 8106516, 8380692 and 7 more]; GPT2 [PMID 8106516, 8380692, 9108165, 11863375]; GPT [PMID 762062, 1931970, 4348202, 4726295, 8106516, 8380692 and 4 more]; QARS1 [PMID 762062, 4348202, 4726295, 8188258, 8380692, 18388293].
Each of 1-pyrroline-5-carboxylic acid, NADH is consumed under control of ALDH4A1.
acetyl-CoA is consumed under control of GNPNAT1.
water is consumed under control of ALDH4A1, CPS1, GLS2, GLUD1, NADSYN1.
ATP is consumed under control of CPS1, NADSYN1, QARS1.
Each of glycine, L-gamma-glutamyl-L-cysteine is consumed under control of GSS.
5'-xanthylic acid is consumed under control of GMPS.
Each of N-acetyl-D-glucosamine 6-phosphate, ADP-D-ribose is consumed under control of NAGK.
NAD(+) is consumed under control of ALDH4A1, GLUD1.
alpha-D-glucosamine 6-phosphate is consumed under control of GNPNAT1 [PMID 18675810].
keto-D-fructose 6-phosphate is consumed under control of GFPT1.
L-glutamic acid is consumed under control of ABAT, ALDH4A1, GAD1, GCLC, GCLM, GLUD1, GOT2, GPT, GPT2, PPAT.
Each of ammonia, carbon dioxide is consumed under control of CPS1.
succinic semialdehyde is consumed under control of ABAT, ALDH5A1.
Each of glutathione, glutathione disulfide is consumed under control of GSR.
gamma-aminobutyric acid is consumed under control of ABAT.
L-alanine is consumed under control of GPT, GPT2 [PMID 11863375].
Each of L-aspartic acid, oxaloacetic acid is consumed under control of GOT2.
Each of 5-O-phosphono-alpha-D-ribofuranosyl diphosphate, 5-phospho-beta-D-ribosylamine is consumed under control of PPAT.
L-cysteine is consumed under control of GCLC, GCLM.
L-glutamine is consumed under control of CAD, GLS2, GMPS, NADSYN1, QARS1; GFPT1 [PMID 1460020, 10198162, 11842094]; PPAT [PMID 8106516, 8380692, 9108165].
deamido-NAD(+) is consumed under control of NADSYN1 [PMID 12547821].
carbonic acid is consumed under control of CAD.
2-oxoglutaric acid is consumed under control of ABAT, EARS2, GOT2, GPT, GPT2.
pyruvic acid is consumed under control of GPT, GPT2.
1-pyrroline-5-carboxylic acid is used to produce L-glutamic acid, NADH.
Each of acetyl-CoA, alpha-D-glucosamine 6-phosphate is used to produce Coenzyme A, N-acetyl-D-glucosamine 6-phosphate.
water is used to produce 2-oxoglutaric acid, ADP, L-glutamic acid, NAD(+), NADH, ammonia, carbamoyl phosphate, diphosphate(4-), phosphoric acid; adenosine 5'-monophosphate [PMID 8955160, 9676430].
ATP is used to produce ADP, L-glutamic acid, L-glutamine, NAD(+), adenosine 5'-monophosphate, carbamoyl phosphate, diphosphate(4-), phosphate(3-), phosphoric acid.
Each of glycine, L-gamma-glutamyl-L-cysteine, glutathione disulfide is used to produce glutathione.
5'-xanthylic acid is used to produce L-glutamic acid, adenosine 5'-monophosphate, guanosine 5'-monophosphate.
Each of N-acetyl-D-glucosamine 6-phosphate, ADP-D-ribose is used to produce ATP, chitin.
NAD(+) is used to produce 2-oxoglutaric acid, L-glutamic acid, NADH, ammonia.
keto-D-fructose 6-phosphate is used to produce L-glutamic acid, alpha-D-glucosamine 6-phosphate.
L-glutamic acid is used to produce 1-pyrroline-5-carboxylic acid, 2-oxoglutaric acid, 5-O-phosphono-alpha-D-ribofuranosyl diphosphate, ADP, ADP-D-ribose, L-alanine, L-aspartic acid, L-gamma-glutamyl-L-cysteine, L-glutamine, NAD(+), NADH, ammonia, gamma-aminobutyric acid, phosphate(3-), water.
ammonia is used to produce ADP, L-glutamine, carbamoyl phosphate, phosphate(3-), phosphoric acid.
succinic semialdehyde is used to produce 2-oxoglutaric acid, gamma-aminobutyric acid, succinic acid.
carbon dioxide is used to produce ADP, carbamoyl phosphate, phosphoric acid.
glutathione is used to produce glutathione disulfide.
gamma-aminobutyric acid is used to produce L-glutamic acid, succinic semialdehyde.
NADH is used to produce 1-pyrroline-5-carboxylic acid, NAD(+), water.
L-alanine is used to produce L-glutamic acid, pyruvic acid.
L-aspartic acid is used to produce L-glutamic acid, oxaloacetic acid.
5-O-phosphono-alpha-D-ribofuranosyl diphosphate is used to produce 5-phospho-beta-D-ribosylamine, L-glutamic acid.
L-cysteine is used to produce ADP-D-ribose, L-gamma-glutamyl-L-cysteine.
L-glutamine is used to produce 5-phospho-beta-D-ribosylamine, L-glutamic acid, NAD(+), alpha-D-glucosamine 6-phosphate, ammonia, carbamoyl phosphate, diphosphate(4-), guanosine 5'-monophosphate; adenosine 5'-monophosphate [PMID 911815, 1874447, 1998498, 2176490, 2564390, 2785919 and 25 more].
deamido-NAD(+) is used to produce L-glutamic acid, NAD(+), diphosphate(4-); adenosine 5'-monophosphate [PMID 11579996, 11946484].
carbonic acid is used to produce L-glutamic acid, carbamoyl phosphate.
oxaloacetic acid is used to produce 2-oxoglutaric acid, L-aspartic acid.
2-oxoglutaric acid is used to produce L-glutamic acid, adenosine 5'-monophosphate, oxaloacetic acid, pyruvic acid, succinic semialdehyde.
pyruvic acid is used to produce 2-oxoglutaric acid, L-alanine.
5-phospho-beta-D-ribosylamine is used to produce 5-O-phosphono-alpha-D-ribofuranosyl diphosphate, L-glutamine.
ABAT controls production of 2-oxoglutaric acid, L-glutamic acid, gamma-aminobutyric acid, succinic semialdehyde.
ALDH4A1 controls production of 1-pyrroline-5-carboxylic acid, L-glutamic acid, NAD(+), NADH, water.
ALDH5A1 controls production of succinic acid.
CAD controls production of L-glutamic acid, carbamoyl phosphate.
CPS1 controls production of ADP, carbamoyl phosphate, phosphoric acid.
EARS2 controls production of adenosine 5'-monophosphate.
GAD1 controls production of gamma-aminobutyric acid [PMID 9634146, 11875278, 12376704, 15368530, 15571623].
Each of GCLC, GCLM controls production of ADP-D-ribose, L-gamma-glutamyl-L-cysteine.
GFPT1 controls production of alpha-D-glucosamine 6-phosphate [PMID 1460020, 10198162, 21310273]; L-glutamic acid.
GLS2 controls production of L-glutamic acid; ammonia [PMID 17267261].
GLUD1 controls production of 2-oxoglutaric acid, NADH, ammonia.
GMPS controls production of L-glutamic acid, guanosine 5'-monophosphate; adenosine 5'-monophosphate [PMID 4073493].
GNPNAT1 controls production of Coenzyme A, N-acetyl-D-glucosamine 6-phosphate.
GOT2 controls production of 2-oxoglutaric acid, L-aspartic acid, L-glutamic acid, oxaloacetic acid.
Each of GPT, GPT2 controls production of 2-oxoglutaric acid, L-glutamic acid, pyruvic acid; L-alanine [PMID 11863375].
GSR controls production of glutathione [PMID 18638483]; glutathione disulfide.
GSS controls production of glutathione [PMID 18487201].
NADSYN1 controls production of L-glutamic acid, NAD(+), adenosine 5'-monophosphate, diphosphate(4-).
NAGK controls production of ATP, chitin.
PPAT controls production of 5-O-phosphono-alpha-D-ribofuranosyl diphosphate, 5-phospho-beta-D-ribosylamine, L-glutamic acid, L-glutamine.
QARS1 controls production of adenosine 5'-monophosphate, diphosphate(4-).
1-pyrroline-5-carboxylic acid reacts with NAD(+), water.
acetyl-CoA reacts with alpha-D-glucosamine 6-phosphate.
water reacts with ATP, L-glutamic acid, L-glutamine, NAD(+), ammonia, deamido-NAD(+); carbon dioxide [PMID 7011879, 7574487, 7672338, 10677517, 10938543, 11101628 and 10 more].
ATP reacts with L-glutamic acid, L-glutamine, ammonia, carbon dioxide, deamido-NAD(+).
glycine reacts with L-gamma-glutamyl-L-cysteine.
Each of 5'-xanthylic acid, keto-D-fructose 6-phosphate, 5-O-phosphono-alpha-D-ribofuranosyl diphosphate reacts with L-glutamine.
N-acetyl-D-glucosamine 6-phosphate reacts with ADP-D-ribose.
NAD(+) reacts with L-glutamic acid.
L-glutamic acid reacts with 5-phospho-beta-D-ribosylamine, L-cysteine, NADH, ammonia, diphosphate(4-), oxaloacetic acid, pyruvic acid, succinic semialdehyde.
ammonia reacts with carbon dioxide.
Each of gamma-aminobutyric acid, L-alanine, L-aspartic acid reacts with 2-oxoglutaric acid.
L-glutamine reacts with carbonic acid, deamido-NAD(+).
diphosphate(4-) reacts with 5-phospho-beta-D-ribosylamine.
Found in complexes with one another: GCLC, GCLM [PMID 9675072, 9841880, 14681455, 21657237].